A logical model (Homo sapiens)


Species
- Hops Complex_complex: symbol csa2; levels 0-1; UniProt J9TC74; hgnc 14583; hgnc 20593; hgnc 24048; hgnc 5013; hgnc 20266
- IKBKG/IKBKB/CHUK_complex: symbol csa4; levels 0-1; hgnc 5961; hgnc 5960; hgnc 1974
- LPS/TLR4/MYD88_complex: symbol csa8; levels 0-1; hgnc 6121; hgnc 11850; hgnc 7562
- P65/P015_complex: symbol csa7; levels 0-1; hgnc 9955; hgnc 7794
- LPS/TNF α/IL-1_complex: symbol csa3; levels 0-1; fixed; hgnc 6121; hgnc 11916; hgnc 5991
- TAB2/TAB3/TAK1_complex: symbol csa10; levels 0-1; hgnc 17075; hgnc 30681; hgnc 6859
- TRIM27/TRIM21_complex: symbol csa13; levels 0-1; fixed; hgnc 9975; hgnc 11312
- TLR7/8/9_complex: symbol csa17; levels 0-1; hgnc 15633; hgnc 15632; hgnc 15631
- TRIM30a/TRIM38_complex: symbol csa11; levels 0-1; fixed; hgnc 10059; UniProt P15533 Trim30a
- NEMO/IKKA/IKKB_complex: symbol csa12; levels 0-1; hgnc 5961; hgnc 5960; hgnc 1974
- TRIM14/TRIM23_complex: symbol csa15; levels 0-1; fixed; hgnc 16283; hgnc 660
- NFKB1:NFKNIA_complex: symbol csa21; levels 0-1
- Orf3a: symbol sa1; levels 0-1; fixed; UniProt P0DTC3
- TRIM59: symbol sa3; levels 0-1; hgnc 30834
- NLRP3: symbol sa10; levels 0-1; hgnc 16400
- PYCARD_ubiquitinated_ubiquitinated_ubiquitinated: symbol sa14; levels 0-1
- TRAF3: symbol sa11; levels 0-1; hgnc 12033
- CASP1: symbol sa25; levels 0-1; hgnc 1499
- TRAF6_cytoplasm: symbol sa38; levels 0-1; hgnc 12036
- double-stranded RNA_rna: symbol sa41; levels 0-1; fixed
- ssRNA_rna: symbol sa42; levels 0-1; fixed
- TICAM1: symbol sa48; levels 0-1; hgnc 18348
- MYD88_cytoplasm: symbol sa49; levels 0-1; hgnc 7562
- TRIM38_cytoplasm: symbol sa50; levels 0-1; fixed; hgnc 10059
- TRIM38_cytoplasm: symbol sa52; levels 0-1; fixed; hgnc 10059
- TRIM22: symbol sa56; levels 0-1; fixed; hgnc 16379
- NFKBIA_phosphorylated_ubiquitinated_ubiquitinated_ubiquitinated: symbol sa65; levels 0-1; hgnc 7797
- TRIM29: symbol sa67; levels 0-1; fixed; hgnc 17274
- TRIM23: symbol sa70; levels 0-1; fixed; hgnc 660
- TRIM9: symbol sa74; levels 0-1; fixed; hgnc 16288
- BTRC: symbol sa75; levels 0-1; hgnc 1144
- NFKB1: symbol sa81; levels 0-1; fixed; hgnc 7794
- S: symbol sa34; levels 0-1; UniProt P0DTC2 S
- E_cytoplasm: symbol sa83; levels 0-1; fixed
- SERPINF2: symbol sa87; levels 0-1; hgnc 9075
- E_cytoplasm: symbol sa90; levels 0-1; fixed
- IL1b_cytoplasm: symbol sa92; levels 0-1; hgnc 5992
- TLR3: symbol sa93; levels 0-1; hgnc 11849
- TRAF6_cytoplasm: symbol sa101; levels 0-1; hgnc 12036
- IL1b_cytoplasm: symbol sa127; levels 0-1; hgnc 5992
- ORF8b: symbol sa132; levels 0-1; fixed
- CACTIN: symbol sa138; levels 0-1; hgnc 29938
- TRIM39: symbol sa139; levels 0-1; fixed; hgnc 10065
- IRF6: symbol sa141; levels 0-1; fixed
- TLR4: symbol sa142; levels 0-1; fixed
- MYD88_cytoplasm: symbol sa143; levels 0-1; hgnc 7562
- IFNB1: symbol sa147; levels 0-1; hgnc 5434

Logical rules
- Hops Complex_complex: level 1 if sa1 = 1; otherwise 0
   inputs: Orf3a (activates)
   PMID 15316659, PMID 17715238, PMID 25375324, PMID 19590927
   VPS11 PMID:25375324 VPS39 PMID:25375324 ARL6IP6 PMID:15316659 HMOX1 PMID:19590927
- IKBKG/IKBKB/CHUK_complex: level 1 if csa3 = 1; otherwise 0
   inputs: LPS/TNF α/IL-1_complex (activates)
   PMID 32172672
- LPS/TLR4/MYD88_complex: level 1 if sa142 = 1 and sa141 = 1 and sa143 = 1; otherwise 0
   inputs: TLR4 (activates), IRF6 (activates), MYD88_cytoplasm (sa143) (activates)
   PMID 28829373
- P65/P015_complex: level 1 if csa4 = 1 and sa83 = 1 or sa11 = 1 or csa4 = 1 or sa1 = 1; otherwise 0
   inputs: IKBKG/IKBKB/CHUK_complex (activates), E_cytoplasm (sa83) (activates), TRAF3 (activates), Orf3a (activates)
   PMID 32172672, PMID 31034780, PMID 32172672
- TAB2/TAB3/TAK1_complex: level 1 if sa38 = 1 and csa11 = 0; otherwise 0
   inputs: TRIM30a/TRIM38_complex (inhibits), TRAF6_cytoplasm (sa38) (activates)
   PMID 23758787, PMID 25172371, PMID 18345001
   TRAF6 PMID:23758787 TRIM 38PMID:25172371 TRIM30a PMID:18345001
- TLR7/8/9_complex: level 1 if sa42 = 1; otherwise 0
   inputs: ssRNA_rna (activates)
   PMID 21782231
- NEMO/IKKA/IKKB_complex: level 1 if (csa10 = 1 or csa15 = 1) and sa56 = 0 and sa67 = 0 and csa13 = 0; otherwise 0
   inputs: TAB2/TAB3/TAK1_complex (activates), TRIM22 (inhibits), TRIM29 (inhibits), TRIM14/TRIM23_complex (activates), TRIM27/TRIM21_complex (inhibits)
   PMID 23758787, PMID 23408607, PMID 26358190, PMID 23408607, PMID 27695001, PMID 24379373
   TRIM22 PMID 23408607 TRIM27 PMID:26358190 TRIM21 PMID:23222971 TRIM29 PMID:27695001 TRIM14 PMID:24379373 TRIM23 PMID:20724660
- NFKB1:NFKNIA_complex: level 1 if sa81 = 1 and sa65 = 1 and sa138 = 0; otherwise 0
   inputs: NFKB1 (activates), NFKBIA_phosphorylated_ubiquitinated_ubiquitinated_ubiquitinated (activates), CACTIN (inhibits)
   PMID 26999213
- TRIM59: level 1 if sa1 = 1; otherwise 0
   inputs: Orf3a (activates)
   PMID 28829373
   https://www.biorxiv.org/content/10.1101/2020.03.22.002386v3 A SARS-CoV-2-Human Protein-Protein Interaction Map Reveals Drug Targets and Potential DrugRepurposing
- NLRP3: level 1 if sa132 = 1; otherwise 0
   inputs: ORF8b (activates)
   PMID 31231549
- PYCARD_ubiquitinated_ubiquitinated_ubiquitinated: level 1 if sa11 = 1 or sa1 = 1; otherwise 0
   inputs: TRAF3 (activates), Orf3a (activates)
   PMID 32172672
- TRAF3: level 1 if sa48 = 1; otherwise 0
   inputs: TICAM1 (activates)
   PMID 28829373
- CASP1: level 1 if sa14 = 1 and sa10 = 1; otherwise 0
   inputs: PYCARD_ubiquitinated_ubiquitinated_ubiquitinated (activates), NLRP3 (activates)
   PMID 31034780
- TRAF6_cytoplasm (sa38): level 1 if (sa49 = 1 or sa70 = 1) and sa101 = 1 and sa52 = 0; otherwise 0
   inputs: TRAF6_cytoplasm (sa101) (activates), MYD88_cytoplasm (sa49) (activates), TRIM38_cytoplasm (sa52) (inhibits), TRIM23 (activates)
   PMID 15361868, PMID 22539786, PMID 20724660
   TRAF6 PMID:20724660 TRIM 38 PMID: 22539786 TRIM 23 PMID: 20724660
- TICAM1: level 1 if sa93 = 1 and sa50 = 0; otherwise 0
   inputs: TLR3 (activates), TRIM38_cytoplasm (sa50) (inhibits)
   PMID 23758787, PMID 22539786
   TLR3 PMID:23758787 TRIM38 PMID:22539786
- MYD88_cytoplasm (sa49): level 1 if csa17 = 1; otherwise 0
   inputs: TLR7/8/9_complex (activates)
   PMID 15361868
- NFKBIA_phosphorylated_ubiquitinated_ubiquitinated_ubiquitinated: level 1 if sa75 = 1 or csa12 = 1; otherwise 0
   inputs: BTRC (activates), NEMO/IKKA/IKKB_complex (activates)
   PMID 21135871
- BTRC: level 1 if sa74 = 0; otherwise 0
   inputs: TRIM9 (inhibits)
   PMID 21135871
- S: level 1 if sa1 = 1; otherwise 0
   inputs: Orf3a (activates)
   PMID 32172672
- SERPINF2: level 1 if csa10 = 1; otherwise 0
   inputs: TAB2/TAB3/TAK1_complex (activates)
   PMID 17706453
- IL1b_cytoplasm (sa92): level 1 if (sa25 = 1 or sa90 = 1 or csa7 = 1) and sa127 = 1; otherwise 0
   inputs: IL1b_cytoplasm (sa127) (activates), CASP1 (activates), E_cytoplasm (sa90) (activates), P65/P015_complex (activates)
   PMID 31034780
- TLR3: level 1 if sa41 = 1; otherwise 0
   inputs: double-stranded RNA_rna (activates)
   PMID 23758787
- TRAF6_cytoplasm (sa101): level 1 if csa8 = 1; otherwise 0
   inputs: LPS/TLR4/MYD88_complex (activates)
   PMID 23758787
   TRIM59 inhibition PMID 22588174
- IL1b_cytoplasm (sa127): level 1 if csa7 = 1; otherwise 0
   inputs: P65/P015_complex (activates)
   PMID 32172672
- CACTIN: level 1 if sa139 = 1; otherwise 0
   inputs: TRIM39 (activates)
   PMID 26999213
- MYD88_cytoplasm (sa143): level 1 if sa3 = 0; otherwise 0
   inputs: TRIM59 (inhibits)
   PMID 22588174
- IFNB1: level 1 if sa87 = 1; otherwise 0
   inputs: SERPINF2 (activates)
   PMID 17706453

This is Orf3a (SBML model, repository sybila/biodivine-boolean-models).

Organism: Homo sapiens